MNXR145600: L-Methionine:tRNAMet ligase (AMP-forming)

Reaction: diphosphate (MNXM11) + AMP (MNXM728294) + L-Methionyl-tRNA (MNXM741324) = ATP (MNXM3) + L-methionine (MNXM738804) + elongator tRNAMet (MNXM90882)
Not balanced or not checked.
EC numbers: 6.1.1.10 (methionine--tRNA ligase)

The same reaction in each source database:
- ModelSEED rxn06443 (L-Methionine:tRNAMet ligase (AMP-forming); Methionyl-tRNA synthetase; R03659; methionine--trna ligase): ATP + L-Methionine + tRNA(Met) = PPi + AMP + H+ + L-Methionyl-tRNA
- ModelSEED rxn30165 (Methionyl-tRNA synthetase, mitochondrial; L-Methionine:tRNAMet ligase (AMP-forming); MSM1; Methionyl-tRNA synthetase; methionine--trna ligase): ATP + L-Methionine + tRNA(Met) = PPi + AMP + H+ + L-Methionyl-tRNA
